MNXR153632: Galactoside 2-alpha-L-fucosyltransferase 1

Reaction: GDP (MNXM1103285) + Type IIH glycolipid (MNXM735735) = GDP-L-fucose (MNXM1364175) + Lactoneotetraosylceramide (MNXM729632)
Not balanced or not checked.
EC numbers: 2.4.1.69 (type 1 galactoside alpha-(1,2)-fucosyltransferase)

The same reaction in each source database:
- BiGG FUT14g_cho (Galactoside 2-alpha-L-fucosyltransferase 1): GDP C10H12N5O11P2 + H+ + Type IIH glycolipid = GDP-L-fucose + Lactoneotetraosylceramide
